# Blood group A antigen type 1 biosynthesis
KEGG network element N01652, Homo sapiens
Type: Reference

## Definition
TypeIH -- ABO*A -> TypeIA

## Steps
1) TypeIH (IV2Fuc-Lc4Cer) is converted or moved to TypeIA (Type IA glycolipid) by ABO*A (ABO*).

## Variants
- 28v1 (ABO*A)  ABO A allele

## Metabolites
- IV2Fuc-Lc4Cer (G00044)
- Type IA glycolipid (G00042)

## Genes
- ABO; ABO, alpha 1-3-N-acetylgalactosaminyltransferase and alpha 1-3-galactosyltransferase (GeneID 28)

## Network maps
- Blood group carbohydrate antigen biosynthesis (nt06035)

## Pathways
- Glycosphingolipid biosynthesis - lacto and neolacto series (hsa00601)

## References
- Jajosky RP et al. ABO blood group antigens and differential glycan expression: Perspective on the evolution of common human enzyme deficiencies. iScience 26:105798 (2023) PMID:36691627
